PVR (Homo sapiens): relations recorded in Comparative Toxicogenomics Database
Gene-to-gene relations here were derived automatically, often by joining two papers through a shared chemical. They need not mean that one gene acts on the other.

PVR has its expression controlled by NAT10 [PMID 35877022].
PVR is affected by 17beta-estradiol [PMID 22574217, 23019147, 31614463, 32387340]; Bisphenol B [PMID 32387340]; Gold [PMID 28433809]; Manganese [PMID 17175027]; N(alpha)-methyl-L-tryptophan [PMID 31054353]; S-(1,2-dichlorovinyl)-L-cysteine [PMID 35811015]; atrazine [PMID 22378314]; benzo[a]pyrene [PMID 27901495]; benzo[a]pyrene diol epoxide I [PMID 19150397]; bisphenol A [PMID 20170705, 30903817, 32387340]; cisplatin [PMID 27392435, 27594783]; cyclosporin A [PMID 19770486, 25562108]; dicrotophos [PMID 28302478]; doxorubicin [PMID 29803840]; folic acid [PMID 21867686, 25629700]; ivermectin [PMID 32959892]; lead(0) [PMID 28903495]; leflunomide [PMID 28988120]; lipopolysaccharide [PMID 16415329, 35811015]; manganese(II) chloride [PMID 17175027]; nickel atom [PMID 24768652, 25583101]; ozone [PMID 27206323]; paracetamol [PMID 26690555]; perfluorooctanoic acid [PMID 26879310]; poly(ethylene imine) [PMID 28433809].
PVR is affected by rotenone [PMID 33512557]; tert-butyl hydroperoxide [PMID 15336504]; torcetrapib [PMID 23228038]; valproic acid [PMID 23179753, 29154799].